Target: 5-LOX activating protein

Ligands:
- AZD5718 (inhibitor, inhibition; pIC50 8.2; human; PMID 30869888)
- BI 665915 (inhibitor, inhibition; pIC50 8.8; human; PMID 25671290)
- diflapolin (inhibitor, inhibition, selective; pIC50 7.5; human; PMID 28839250)